Transcription factor: ESR1 (estrogen receptor 1)
Species: Homo sapiens
Database: TRRUST v2
Content: regulatory links found by sentence-based text mining and checked by hand

Activated targets (33):
- AMH (anti-Mullerian hormone): PMID 13678390
- AR (androgen receptor): PMID 22391641
- BCL2 (BCL2 apoptosis regulator): PMID 19148464, 10542244, 11261829, 9306964
- BLM (BLM RecQ like helicase): PMID 17268063
- CCNA2 (cyclin A2): PMID 17681750
- CCND1 (cyclin D1): PMID 12554765, 15178330, 17681750, 12929585, 22892083
- CRHBP (corticotropin releasing hormone binding protein): PMID 15345745
- CYP19A1 (cytochrome P450 family 19 subfamily A member 1): PMID 12839940
- DCT (dopachrome tautomerase): PMID 15892717
- F12 (coagulation factor XII): PMID 9794469
- FOXP1 (forkhead box P1): PMID 21901488
- GREB1 (growth regulating estrogen receptor binding 1): PMID 17666587, 21984905
- HSPB1 (heat shock protein family B (small) member 1): PMID 10960840
- HTRA2 (HtrA serine peptidase 2): PMID 21486948
- JUN (Jun proto-oncogene, AP-1 transcription factor subunit): PMID 11477071, 10037443
- JUNB (JunB proto-oncogene, AP-1 transcription factor subunit): PMID 11477071
- KDR (kinase insert domain receptor): PMID 16574784
- KRT19 (keratin 19): PMID 11026574
- NRF1 (nuclear respiratory factor 1): PMID 21486948
- PGR (progesterone receptor): PMID 10894148, 12554765, 10835496
- PLAC1 (placenta associated 1): PMID 19652226, 24304549
- PMAIP1 (phorbol-12-myristate-13-acetate-induced protein 1): PMID 22216287
- RARA (retinoic acid receptor alpha): PMID 9626663
- SERPINE1 (serpin family E member 1): PMID 15217907
- TAC3 (tachykinin precursor 3): PMID 14592957
- TERT (telomerase reverse transcriptase): PMID 10805720, 16690106, 18754863
- TFF1 (trefoil factor 1): PMID 11517191, 18543253, 10037443, 21984905
- TGFA (transforming growth factor alpha): PMID 11517191, 10828826
- UGT1A4 (UDP glucuronosyltransferase family 1 member A4): PMID 19546240
- UGT2B15 (UDP glucuronosyltransferase family 2 member B15): PMID 19487245
- VEGFA (vascular endothelial growth factor A): PMID 19398483, 10995484, 14647449
- ZEB1 (zinc finger E-box binding homeobox 1): PMID 22391641
- ZFHX3 (zinc finger homeobox 3): PMID 21367855

Repressed targets (10):
- BTG2 (BTG anti-proliferation factor 2): PMID 19117054
- CD24 (CD24 molecule): PMID 18404683
- CDKN1B (cyclin dependent kinase inhibitor 1B): PMID 17681750
- CRH (corticotropin releasing hormone): PMID 12161509
- CTNNB1 (catenin beta 1): PMID 16628468
- CYP1A1 (cytochrome P450 family 1 subfamily A member 1): PMID 15837795
- CYP2C19 (cytochrome P450 family 2 subfamily C member 19): PMID 20675569
- NQO1 (NAD(P)H quinone dehydrogenase 1): PMID 20623181
- PTMA (prothymosin alpha): PMID 12149645
- TP53 (tumor protein p53): PMID 17681750

Targets reported both ways (1):
- CDKN1A (cyclin dependent kinase inhibitor 1A): PMID 11517191, 15378598, 16628468, 17681750

Targets, direction not stated (32):
- ABCG2 (ATP binding cassette subfamily G member 2 (JR blood group)): PMID 10342828
- AHR (aryl hydrocarbon receptor): PMID 10620335
- AVP (arginine vasopressin): PMID 11089536
- BRCA1 (BRCA1 DNA repair associated): PMID 11782371
- CDH1 (cadherin 1): PMID 17893710
- CDK4 (cyclin dependent kinase 4): PMID 22179484
- CEBPB (CCAAT enhancer binding protein beta): PMID 19652226
- CHAT (choline O-acetyltransferase): PMID 10037443
- CTSD (cathepsin D): PMID 10037443, 19569049
- CXCL12 (C-X-C motif chemokine ligand 12): PMID 18563714
- CYP1B1 (cytochrome P450 family 1 subfamily B member 1): PMID 15126349
- E2F1 (E2F transcription factor 1): PMID 10446910, 12697671
- EGFR (epidermal growth factor receptor): PMID 12421825
- ESR1 (estrogen receptor 1): PMID 16636675
- ESRRA (estrogen related receptor alpha): PMID 12960079
- FLT1 (fms related receptor tyrosine kinase 1): PMID 17242190
- FOS (Fos proto-oncogene, AP-1 transcription factor subunit): PMID 10037443
- JAK2 (Janus kinase 2): PMID 19876927
- MDM2 (MDM2 proto-oncogene): PMID 12897156
- MICB (MHC class I polypeptide-related sequence B): PMID 23527639
- MMP13 (matrix metallopeptidase 13): PMID 19185056
- MTA3 (metastasis associated 1 family member 3): PMID 15169784
- MYC (MYC proto-oncogene, bHLH transcription factor): PMID 11517191, 19569049, 22892083
- NR5A2 (nuclear receptor subfamily 5 group A member 2): PMID 16091743
- OXT (oxytocin/neurophysin I prepropeptide): PMID 10411324
- PELP1 (proline, glutamate and leucine rich protein 1): PMID 15087130
- RET (ret proto-oncogene): PMID 21737465, 21947652
- RUNX2 (RUNX family transcription factor 2): PMID 11604227
- SERPINB9 (serpin family B member 9): PMID 11682627
- SP1 (Sp1 transcription factor): PMID 19652226
- TYMS (thymidylate synthetase): PMID 10875244
- YWHAQ (tyrosine 3-monooxygenase/tryptophan 5-monooxygenase activation protein theta): PMID 22329840
